# FYVE, RhoGEF and PH domain-containing protein 1 (gene FGD1, UniProt P98174, HMDBP08390); also called Faciogenital dysplasia 1 protein, Rho/Rac GEF, Rho/Rac guanine nucleotide exchange factor FGD1, Zinc finger FYVE domain-containing protein 3

Organism: Homo sapiens
Location: Cytoplasm; Cytoplasm; cytoskeleton; Cell projection; Cell projection; lamellipodium; ruffle
General function: Involved in Rho guanyl-nucleotide exchange factor activity
Specific function: Activates CDC42, a member of the Ras-like family of Rho- and Rac proteins, by exchanging bound GDP for free GTP. Plays a role in regulating the actin cytoskeleton and cell shape
Domains: PH (PF00169), FYVE (PF01363), RhoGEF (PF00621)

## Associated metabolites
Guanosine triphosphate

## Gene Ontology
Component: cell part; intracellular
Function: enzyme regulator activity; rho guanyl-nucleotide exchange factor activity; ras guanyl-nucleotide exchange factor activity; small gtpase regulator activity; gtpase regulator activity; nucleoside-triphosphatase regulator activity; ion binding; transition metal ion binding; cation binding; metal ion binding; binding; zinc ion binding
Process: regulation of cell communication; regulation of signal transduction; regulation of small gtpase mediated signal transduction; biological regulation; regulation of biological process; regulation of ras protein signal transduction; regulation of rho protein signal transduction; regulation of cellular process

## References
PMID 15489334, PMID 18669648, PMID 15772651, PMID 7954831, PMID 8969170, PMID 11093277, PMID 10930571, PMID 11940089, PMID 14560308